OptFlux repository model iAK692: Nitrogen Metabolism
Organism: an organism that the file does not name
5 reactions and 7 genes.

reaction | equation | compartment | EC | gene rule | PMID
SP0287 | cyanate + HCO3- + H+ => carbamate + CO2 | cytosol | 4.2.1.104 | SPLC1_S012010 | -
SP0288 | carbamate + H+ => NH4+ + CO2 | cytosol | 4.2.1.104 | SPLC1_S012010 | -
SP0590 | NO3- + 2 reduced ferredoxin + 2 H+ => NO2- + 2 oxidized ferredoxin + H2O | cytosol | 1.7.7.2 | SPLC1_S030420 | -
SP0591 | NO2- + 6 reduced ferredoxin + 7 H+ => NH4+ + 6 oxidized ferredoxin + 2 H2O | cytosol | 1.7.7.1 | SPLC1_S550740 or SPLC1_S011370 | -
SP0614 | H2O + urea => 2 NH4+ + CO2 | cytosol | 3.5.1.5 | SPLC1_S550370 and SPLC1_S550360 and SPLC1_S550350 | -

Genes: SPLC1_S012010, SPLC1_S030420, SPLC1_S550740, SPLC1_S011370, SPLC1_S550370, SPLC1_S550360, SPLC1_S550350